increased MyD88 activation
Key event 1897, AOP-Wiki

Level of organisation: Molecular
Upstream events: Prolonged TLR9 activation
Downstream events: Increased activation, Nuclear factor kappa B (NF-kB)

Part of:
- Dysregulated prolonged Toll Like Receptor 9 (TLR9) activation leading to Multi Organ Failure involving Acute Respiratory Distress Syndrome (ARDS) (AOP 377, as key event)